Cyb5a, cytochrome b5 type A (microsomal) (Mus musculus)
=======================================================

Lipid-related gene in the LIPID MAPS Proteome Database (LMP000373). Gene ID 109672. UniProt P56395.

Synonyms: 0610009N12Rik; Cyb5
Alternate names: cytochrome b5; cytochrome b-5
Map Location: 18 E4 18 57.53 cM
Function: Cytochrome b5 is a membrane bound hemoprotein which function as an electron carrier for several membrane bound oxygenases. It is also involved in several steps of the sterol biosynthesis pathway, particularly in the C-5 double bond introduction during the C-5 desaturation.
Similarity: Belongs to the cytochrome b5 family. {ECO:0000305}.
Similarity: Contains 1 cytochrome b5 heme-binding domain. {ECO:0000255 PROSITE-ProRule:PRU00279}.
Subcellular Location: Endoplasmic reticulum membrane {ECO:0000250}; Single-pass membrane protein {ECO:0000250}; Cytoplasmic side {ECO:0000250}. Microsome membrane {ECO:0000250}; Single-pass membrane protein {ECO:0000250}; Cytoplasmic side {ECO:0000250}.
BioCyc pathways: oleate biosynthesis II (animals)
Reactome pathways: Metabolism of water-soluble vitamins and cofactors; Vitamin C (ascorbate) metabolism
GO function: heme binding (IEA); metal ion binding (IEA); stearoyl-CoA 9-desaturase activity (TAS)
GO process: fatty acid metabolic process (IC)
GO component: endoplasmic reticulum (IEA); extracellular vesicular exosome (IEA); integral component of membrane (IEA); membrane (ISO); mitochondrion (IDA)
Domains: Cytochrome b5, heme-binding site; Cytochrome b5-like heme/steroid binding domain